Cerk, ceramide kinase (Rattus norvegicus)
=========================================

Lipid-related gene in the LIPID MAPS Proteome Database (LMP013187). Gene ID 300129. UniProt D3Z9Y3.

Alternate names: ceramide kinase;
Map Location: 7q34
KEGG pathways: Sphingolipid metabolism
Reactome pathways: Glycosphingolipid metabolism; Metabolism; Metabolism of lipids and lipoproteins; Sphingolipid metabolism
GO function: NAD+ kinase activity (IEA); ceramide kinase activity (IEA); diacylglycerol kinase activity (IEA); magnesium ion binding (IEA)
GO process: protein kinase C-activating G-protein coupled receptor signaling pathway (IEA)
GO component: integral component of membrane (IEA); mitochondrion (IEA)
Domains: ATP-NAD kinase-like domain; Diacylglycerol kinase, catalytic domain